Candidate Homo sapiens genes, from OCR of the figure and alias matching: SMO, GLI2, GLI3

Caption: Primary cilia are dynamic, sensory organelles tasked with interpreting changes to and within the intra- and extracellular environments. Illustrative representation of the approximate composition and location of a generic eukaryotic cell and its intact primary cilium. On the apical surface of the cell, the primary cilium forms its axonemal portion as an extension of the plasma membrane protruding outward towards the extracellular environment. The ciliary axoneme is structurally supported within by the 9 + 0 microtubule scaffold that anchors the cilium to the body of the cell via the basal body complex, which is composed of both mother and daughter centrioles. Experimental modeling of cells, tissues, and diseases involving damage to or loss of primary cilia typically involve the genetic manipulation of genes and proteins critical for maintaining intraflagellar transport (IFT; protein + cargo) and/or kinesin-2-motor protein transport (protein + cargo). Elaboration of the cilium and maintenance of protein transport in the anterograde direction requires IFT Complex B proteins. Conversely, retrograde transport requires IFT Complex A proteins. In both directions, IFT proteins are acting as a scaffold to connect the respective motor complexes to the transported cargo components. Many receptors localize to the plasma membrane/ciliary membrane of the axoneme, the ciliary pockets and/or basal body region of the primary cilium complex, and can subsequently be affected, should genetic and/or environmental damage to the cilium occurs. The Hedgehog signaling pathway is closely associated with the primary cilium and serves as a critical regulator of mammalian development. Transduction of canonical Hedgehog signaling involves two co-receptors, Patched-1 (Ptch1) and Smoothed (SMO), both of which shuttle dynamically between the plasma membrane portion of ciliary axoneme itself and just outside of the base of the cilium. Hedgehog signal transduction leads to modification in the expression and protein activity of GLI gene family members encoding DNA-binding transcription factors (GLI 1-3). Size, length, and general structure of the cell/primary cilium illustrated above reflect a generalized example for illustrative purposes; Figure created with Biorender.com (accessed on 29 May 2022).
Paper: Hedgehog Morphogens Act as Growth Factors Critical to Pre- and Postnatal Cardiac Development and Maturation: How Primary Cilia Mediate Their Signal Transduction. Lindsey A. Fitzsimons, et al. Cells. 2022 Jun;11(12):1879. PMC9221318, F3
Pathway figure: Hedgehog Morphogens Act as Growth Factors Critical to Pre- and Postnatal Cardiac Development and Maturation: How Primary Cilia Mediate Their Signal Transduction
